hsa-miR-4517
Homo sapiens, miRTarBase

Content: experimentally tested microRNA to target interactions; genes are those of the organism named

Weak evidence from HITS-CLIP, PMID 19536157 (2):
YIPF6, KLHL5

Weak evidence from HITS-CLIP, PMID 21572407 (2):
ADD2 BACH2

Weak evidence from HITS-CLIP, PMID 22927820 (1):
- MKLN1 (muskelin 1)

Weak evidence from HITS-CLIP, PMID 23313552 (6):
- CYBRD1 (cytochrome b reductase 1)
- AGMAT (agmatinase (putative))
- ZNF442 (zinc finger protein 442)
- OLA1 (Obg like ATPase 1)
- CPT1A (carnitine palmitoyltransferase 1A)
- CAV1 (caveolin 1)

Weak evidence from HITS-CLIP, PMID 23824327 (7):
CTSV, FICD, FOXP1, LRCH1, LRP2BP, SMU1, TTC39B

Weak evidence from HITS-CLIP, PMID 27418678 (2):
B3GAT2, GIMAP1

Weak evidence from PAR-CLIP, HITS-CLIP, PMID 21572407 (1):
ATP7A

Weak evidence from PAR-CLIP, PMID 20371350 (14):
CDV3, AKT2, OSBPL3, ATP5MC3, TUBB2A, ZNF28, MB21D2, RHOA, KCNC4, SCML2, AASDHPPT, PIM3, LRRC58, ARL5B

Weak evidence from PAR-CLIP, PMID 21572407 (22):
- MXD1 (MAX dimerization protein 1)
- PMAIP1 (phorbol-12-myristate-13-acetate-induced protein 1)
- C11orf24 (chromosome 11 open reading frame 24)
- ZNF117 (zinc finger protein 117)
- COLEC12 (collectin subfamily member 12)
- AHI1 (Abelson helper integration site 1)
- MIB1 (MIB E3 ubiquitin protein ligase 1)
- PITX2 (paired like homeodomain 2)
- CD2AP (CD2 associated protein)
- RAB4A (RAB4A, member RAS oncogene family)
- PPP6R1 (protein phosphatase 6 regulatory subunit 1)
- PM20D2 (peptidase M20 domain containing 2)
- MYLIP (myosin regulatory light chain interacting protein)
- CREBBP (CREB binding lysine acetyltransferase)
- ENPP4 (ectonucleotide pyrophosphatase/phosphodiesterase 4)
- SDHD (succinate dehydrogenase complex subunit D)
- CASZ1 (castor zinc finger 1)
- MAP3K5 (mitogen-activated protein kinase kinase kinase 5)
- HSPA13 (heat shock protein family A (Hsp70) member 13)
- ZNF367 (zinc finger protein 367)
- ARHGAP12 (Rho GTPase activating protein 12)
- BOLA3 (bolA family member 3)

Weak evidence from PAR-CLIP, PMID 22012620 (5):
CCNB1 CNBP FRY SGTB USP1

Weak evidence from PAR-CLIP, PMID 22100165 (7):
- ATP6V1G1 (ATPase H+ transporting V1 subunit G1)
- GRPEL2 (GrpE like 2, mitochondrial)
- MTX3 (metaxin 3)
- OR2C3 (olfactory receptor family 2 subfamily C member 3)
- SERPINB3 (serpin family B member 3)
- SERPINB4 (serpin family B member 4)
- TMX1 (thioredoxin related transmembrane protein 1)

Weak evidence from PAR-CLIP, PMID 23446348 (11):
- DDX55 (DEAD-box helicase 55)
- PPP2CA (protein phosphatase 2 catalytic subunit alpha)
- PLRG1 (pleiotropic regulator 1)
- C11orf58 (chromosome 11 open reading frame 58)
- LYSMD3 (LysM domain containing 3)
- CSMD1 (CUB and Sushi multiple domains 1)
- MIPOL1 (mirror-image polydactyly 1)
- ZNF850 (zinc finger protein 850)
- ABCF1 (ATP binding cassette subfamily F member 1)
- ZFAND5 (zinc finger AN1-type containing 5)
- RPP30 (ribonuclease P/MRP subunit p30)

Weak evidence from PAR-CLIP, PMID 23592263 (16):
- INSIG2 (insulin induced gene 2)
- UBE2G1 (ubiquitin conjugating enzyme E2 G1)
- MAPKAPK5 (MAPK activated protein kinase 5)
- SLC38A1 (solute carrier family 38 member 1)
- HNRNPC (heterogeneous nuclear ribonucleoprotein C)
- HSPA4 (heat shock protein family A (Hsp70) member 4)
- BCL2L11 (BCL2 like 11)
- NCOA3 (nuclear receptor coactivator 3)
- XIAP (X-linked inhibitor of apoptosis)
- NIN (ninein)
- NFIB (nuclear factor I B)
- RBM12 (RNA binding motif protein 12)
- SERINC3 (serine incorporator 3)
- COPA (coat protein complex I subunit alpha)
- ZBTB38 (zinc finger and BTB domain containing 38)
- YTHDC1 (YTH N6-methyladenosine RNA binding protein C1)

Weak evidence from PAR-CLIP, PMID 24398324 (7):
CLIP1, UBN2, CTC1, RNFT1, SERPINH1, ZNF281, CDS2

Weak evidence from PAR-CLIP, PMID 26701625 (1):
ULBP2

Weak evidence from PAR-CLIP, PMID 27292025 (3):
- RASGRP1 (RAS guanyl releasing protein 1)
- PPP1R21 (protein phosphatase 1 regulatory subunit 21)
- LOX (lysyl oxidase)
